A compound

[Properties]
Formula: C6H6NO6P
Exact mass: 218.9933
Mol weight: 219.09

[Reactions]
this compound + H2O <=> 4-Nitrophenol + Orthophosphate (R03024, EC 3.1.3.1, 3.1.3.2)

[Pathways]
Aminobenzoate degradation (map00627)
Microbial metabolism in diverse environments (map01120)

Name of this compound: 4-Nitrophenyl phosphate
KEGG compound C03360

[Cross-references]
CAS: 330-13-2
PubChem: 6198
ChEBI: 17440
PDB-CCD: 4NP[PDBj]
J-GLOBAL: J32.922C
